Organism: Homo sapiens
Category: Metabolite Pathway / Drug Action

Description
Pegaptanib serves as a selective vascular endothelial growth factor (VEGF) antagonist, employed to address neovascular (wet) age-related macular degeneration. This polynucleotide aptamer is designed to bind to VEGF, reducing both angiogenesis and vessel permeability, particularly for neovascular age-related macular degeneration cases. By targeting VEGF, which activates its receptors on vascular endothelial cells, pegaptanib mitigates processes like angiogenesis, increased vascular permeability, and inflammation that contribute to the progression of wet age-related macular degeneration, a significant cause of vision impairment. Pegaptanib's selectivity for VEGF165, a key isoform of VEGF-A responsible for pathological effects in wet AMD, inhibits its binding to receptors, thereby impeding the advancement of the condition without affecting the physiological isoform VEGF121. This treatment approach is especially effective for patients with conditions like wet AMD, where VEGF-A levels are elevated and contribute to disease progression.

Proteins
Antithrombin-III (SERPINC1, P01008); Coagulation factor X (F10, P00742); Prothrombin (F2, P00734); Fibrinogen alpha chain (FGA, P02671); Fibrinogen beta chain (FGB, P02675); Fibrinogen gamma chain (FGG, P02679)

Compounds and other labels in the diagram
Calcium; Inhibition

References
PMID 29126136, PMID 6688357, PMID 2990550, PMID 14702039, PMID 6298709, PMID 6572945, PMID 8476848, PMID 1902434, PMID 3768336, PMID 15489334

Pathway: Pegaptanib Action Pathway (SMP0126889, PW128502)